Relations of Homo sapiens TINF2 in Comparative Toxicogenomics Database, through Pathway Commons
This database curates links between chemicals and genes. Its gene-to-gene pairs are inferred by rule, often only because both genes are linked to the same chemical, so the cited papers may not show a direct effect.

TINF2 has its expression controlled by SP1.
TINF2 is affected by (-)-epigallocatechin 3-gallate [PMID 22079256]; 5-aza-2'-deoxycytidine [PMID 23300844]; N(alpha)-methyl-L-tryptophan [PMID 31054353]; Resveratrol [PMID 19371625]; acrolein [PMID 32699268]; alpha-pinene [PMID 32699268]; aristolochic acid A [PMID 33212167]; atrazine [PMID 22378314, 25929836]; benzene [PMID 19162166]; bisphenol A [PMID 19371625]; cadmium atom [PMID 23369406]; cisplatin [PMID 23300844, 27392435]; diazinon [PMID 22964155]; doxorubicin [PMID 29803840]; gallic acid [PMID 34408198]; genistein [PMID 19371625]; isobutanol [PMID 29432896]; lead(0) [PMID 19921347]; ozone [PMID 32699268, 35430440]; potassium chromate [PMID 22079256]; pyrrolidine dithiocarbamate [PMID 21731707]; sodium arsenite [PMID 17879257]; temozolomide [PMID 31758290]; troglitazone [PMID 19140230]; tunicamycin [PMID 22378314].
TINF2 is affected by valproic acid [PMID 23179753, 25979313]; volatile organic compound [PMID 32699268]; zearalenone [PMID 19371625].
TINF2 is in a complex with SP1.